A compound

[Properties]
  Formula: C27H42O6
  Exact mass: 462.2981
  Mol weight: 462.62

[Classification]
  Phytochemical compounds > Terpenoids > Steroids > Cholestane

This compound is Podecdysone B.
KEGG compound C08832

[Cross-references]
  CAS: 22612-27-7
  PubChem: 11025
  ChEBI: 28688
  KNApSAcK: C00003664
  NIKKAJI: J16.338D
